ADAM2 (ADAM metallopeptidase domain 2)
Signalling relations curated in SPIKE. Organism: Homo sapiens.

Interacts with: CD9 (IP) [PMID 16189514]; CLGN (IP) [PMID 16189514]